Pathway: fatty acid biosynthesis
Organism: Dechloromonas aromatica (strain RCB)

Class: Lipid metabolism

Member: Acyl carrier protein, gene acpP (Daro_2018), UniProt Q47EG8
  Location: Cytoplasm
  Function: Carrier of the growing fatty acid chain in fatty acid biosynthesis.
  Evidence for the pathway: by sequence model
